# Csnk2a2 (casein kinase 2 alpha 2)

Organism: Rattus norvegicus
Source: PhosphoSitePlus kinase-substrate dataset
Notation: residue and position, then seven residues on each side, with modifiable residues in lower case

Substrates (1):
- Cdc37 (cell division cycle 37, HSP90 cochaperone): S13 VWDHIEVsDDEDETH in CDC37_N (in vitro, human kinase)
